Pathway figure: Canonical hedgehog signaling pathway acts after the hedgehog (HH) ligands join the Patched-1 (PTCH-1) to release Smoothened (SMO) and enhance the translocation of glioma-associated oncogene (GLI) into the nucleus
Paper: Reappraisal of the Roles of the Sonic Hedgehog Signaling Pathway in Hepatocellular Carcinoma. Kuo-Shyang Jeng, et al. Cancers (Basel). 2024 May;16(9). PMC11083695, F1
Possible Homo sapiens genes, matched automatically to the figure's text: SMO, SUFU, FOXF1, HOXD8

Caption: Canonical hedgehog signaling pathway acts after the hedgehog (HH) ligands join the Patched-1 (PTCH-1) to release Smoothened (SMO) and enhance the translocation of glioma-associated oncogene (GLI) into the nucleus. The suppressor of fused protein (SUFU) is liberated from the binding of GLI. Then, GLI activator form (GLIa) manipulates the target gene expressions (B-cell lymphoma-2 (Bcl 2)) gene for cell survival; c-Myc gene for cell proliferation; matrix metalloproteinase (MMP) gene for migration and invasion; Forkhead Box-F 1 (FoxF 1) gene for angiogenesis; prominin (PROM) for cancer stem cells; homeobox D8 (HOXD8; Homo sapiens) for cell proliferation, migration and invasion; etc
